# GguR regulon

Organism: Burkholderia phymatum STM815
Source: RegPrecise 3
Regulator type: Transcription factor
Size: 9 genes in 5 operons
Method: comparative genomics reconstruction; positions are relative to the first gene's start codon

Regulated operons:
Operon garP
  Sites: ACGTCGTCGTACAACTG at -223 (score 5); ATGTCGTCAGACAACCT at -92 (score 4.9)
  garP (Bphy_6596): D-galactarate permease
Operon kgsD
  Sites: ATGTCATAGGATGTCTG at -171 (score 4.5); TTGTTGTACGATGACCG at -48 (score 4.5)
  kgsD (Bphy_6526): Alpha-ketoglutaric semialdehyde dehydrogenase (EC 1.2.1.26)
Operon gguR
  Site: GCGTTGTCGGACAACGT at -51 (score 4.7)
  gguR (Bphy_6525): Predicted D-glucarate or D-galactorate utilization regulator, GntR family
Operon garD
  Site: ATGTTGTACGATGACGC at -67 (score 4.8)
  garD (Bphy_6382): D-galactarate dehydratase (EC 4.2.1.42)
Operon garL-garR-uxuF-gudD-kdgD
  Sites: CGGTCATCGTACAACAA at -200 (score 4.5); CAGACATCCTATGACAT at -77 (score 4.5)
  garL (Bphy_6527): 2-dehydro-3-deoxyglucarate aldolase (EC 4.1.2.20)
  garR (Bphy_6528): 2-hydroxy-3-oxopropionate reductase (EC 1.1.1.60)
  uxuF (Bphy_6529): Predicted uronate lactonase, PF10282 family
  gudD (Bphy_6530): Glucarate dehydratase (EC 4.2.1.40)
  kdgD (Bphy_6531): 5-dehydro-4-deoxyglucarate dehydratase (EC 4.2.1.41)

Biological process: Glucarate utilization; Galactarate utilization
Regulator family: GntR/Others
Regulator locus tag: Bphy_6525
Regulog: GguR - Burkholderia
